Bcep18194_B0628 regulon
Burkholderia sp. 383, RegPrecise 3

Regulator family: GntR/Others
Regulator locus tag: Bcep18194_B0628
Regulog: Bcep18194_B0628 - Burkholderia
Regulator type: Transcription factor
Size: 9 genes in 1 operons
Method: comparative genomics reconstruction; positions are relative to the first gene's start codon

Regulated operons:
- Bamb_4451-mhpD-COG4948-Bamb_4448-Bamb_4447-Bamb_4446-Bamb_4445-Bamb_4444-Bamb_4443. Site: ATTGGTTGGACCTTT at -69 (score 5.3). Genes: Bamb_4451 (Bcep18194_B0620): 2-keto-3-deoxy-L-fuconate dehydrogenase; mhpD (Bcep18194_B0621): 2,4-diketo-3-deoxy-L-fuconate hydrolase; COG4948 (Bcep18194_B0622): L-fuconate dehydratase (EC 4.2.1.68); Bamb_4448 (Bcep18194_B0623): 2-keto-3-deoxy-L-fuconate dehydrogenase; Bamb_4447 (Bcep18194_B0624): Possible fucose ABC transporter, ATP-binding component; Bamb_4446 (Bcep18194_B0625): Possible fucose ABC transporter, permease component; Bamb_4445 (Bcep18194_B0626): Possible fucose ABC transporter, substrate-binding component; Bamb_4444 (Bcep18194_B0627): L-fuconolactone hydrolase; Bamb_4443 (Bcep18194_B0628): Transcriptional regulator, GntR family.
